Porphyrin and chlorophyll metabolism in Escherichia coli
Subsystem of Escherichia_coli_MG1655_HMOs (BioModels MODEL2405300001), a genome-scale metabolic model of Escherichia coli. It holds 19 reactions and 21 genes.
The model assigns no subsystems; reactions are grouped by the KEGG pathway of their KEGG reaction, so a group may be only a fragment of its pathway.

reaction | equation | compartment | EC | gene rule | PMID
ADOCBIAH: MNXR85327 | Adenosyl cobinamide + H2O ⇌ Adenosyl-cobyric acid + 1-Aminopropan-2-ol | cytosol | 3.5.1.90 | - | -
ADCPS2: Adenosylcobinamide-phosphate synthase | Adenosyl-cobyric acid + D-1-Aminopropan-2-ol O-phosphate + ATP → Adenosyl cobinamide phosphate + ADP + H+ + Phosphate | cytosol | 6.3.1.10 | - | -
ADOCBIK: Adenosyl cobinamide kinase | Adenosyl cobinamide + ATP → Adenosyl cobinamide phosphate + ADP + H+ | cytosol | 2.7.1.156 | NP_416497.1 | -
FCLT: Ferrochelatase | Fe2+ + Protoporphyrin → 2 H+ + Protoheme | cytosol | 4.99.1.1 | NP_415008.1 or NP_415538.1 or NP_416926.4 | -
HEMEOS: Heme O synthase | Farnesyl diphosphate + H2O + Protoheme → Heme O C49H56FeN4O5 + Diphosphate | cytosol | 2.5.1.- | NP_414962.1 | -
FEROpp: Ferroxidase | 4 Fe2+ + 4 H+ + O2 → 4 Iron (Fe3+) + 2 H2O | periplasm | 1.16.3.1 | NP_414665.1 or NP_417489.1 or NP_417795.1 | -
THRPDC: L threonine phosphate decarboxylase | H+ + L-Threonine O-3-phosphate → D-1-Aminopropan-2-ol O-phosphate + CO2 | cytosol | 4.1.1.81 | - | -
CPPPGO: Coproporphyrinogen oxidase (O2 required) | Coproporphyrinogen III + 2 H+ + O2 → 2 CO2 + 2 H2O + Protoporphyrinogen IX | cytosol | 1.3.3.3 | NP_416931.1 | -
CPPPGO2: Oxygen Independent coproporphyrinogen-III oxidase | 2 S-Adenosyl-L-methionine + Coproporphyrinogen III → 2 CO2 + 2 5'-Deoxyadenosine + 2 L-Methionine + Protoporphyrinogen IX | cytosol | 1.3.98.3, 1.3.99.22 | NP_417430.1 or NP_418303.2 | -
G1SAT: Glutamate-1-semialdehyde aminotransferase | L-Glutamate 1-semialdehyde ⇌ 5-Amino-4-oxopentanoate | cytosol | 5.4.3.8 | NP_414696.1 | -
PPBNGS: Porphobilinogen synthase | 2 5-Amino-4-oxopentanoate → 2 H2O + H+ + Porphobilinogen | cytosol | 4.2.1.24 | NP_414903.4 | -
HMBS: Hydroxymethylbilane synthase | H2O + 4 Porphobilinogen → Hydroxymethylbilane + 4 Ammonium | cytosol | 2.5.1.61, 4.3.1.8 | YP_026260.1 | -
UPP3S: Uroporphyrinogen-III synthase | Hydroxymethylbilane → H2O + Uroporphyrinogen III | cytosol | 4.2.1.75 | NP_418248.1 | -
UPP3MT: Uroporphyrinogen methyltransferase | 2 S-Adenosyl-L-methionine + Uroporphyrinogen III → 2 S-Adenosyl-L-homocysteine + Dihydrosirohydrochlorin + H+ | cytosol | 2.1.1.107 | NP_417827.1 or NP_418247.1 | -
SHCHD2: Sirohydrochlorin dehydrogenase (NAD) | Dihydrosirohydrochlorin + NAD+ → H+ + NADH + Sirohydrochlorin | cytosol | 1.3.1.76 | NP_417827.1 | -
SHCHF: Sirohydrochlorin ferrochelatase | Fe2+ + Sirohydrochlorin → 3 H+ + Siroheme | cytosol | 4.99.1.4 | NP_417827.1 | -
UPPDC1: Uroporphyrinogen decarboxylase (uroporphyrinogen III) | 4 H+ + Uroporphyrinogen III → 4 CO2 + Coproporphyrinogen III | cytosol | 4.1.1.37 | NP_418425.1 | -
GLUTRR: Glutamyl-tRNA reductase | L-Glutamyl-tRNA(Glu) + H+ + NADPH → L-Glutamate 1-semialdehyde + NADP+ + TRNA (Glu) | cytosol | 1.2.1.70 | NP_415728.1 | -
GLUTRS: Glutamyl-tRNA synthetase | ATP + L-Glutamate + TRNA (Glu) → AMP + L-Glutamyl-tRNA(Glu) + Diphosphate | cytosol | 6.1.1.17, 6.1.1.24 | NP_414686.3 or NP_416899.1 | -

Genes: NP_416497.1, NP_416931.1, NP_417430.1, NP_418303.2, NP_415008.1, NP_415538.1, NP_416926.4, NP_414665.1, NP_417489.1, NP_417795.1, NP_414696.1, NP_415728.1, NP_414686.3, NP_416899.1, NP_414962.1, YP_026260.1, NP_414903.4, NP_417827.1, NP_418247.1, NP_418248.1, NP_418425.1